Pathway: AMP biosynthesis via salvage pathway
Organism: Gluconacetobacter diazotrophicus (strain ATCC 49037 / DSM 5601 / CCUG 37298 / CIP 103539 / LMG 7603 / PAl5)

Class: Purine metabolism

Sub-pathway: AMP from ADP
Step 1 of 1: Adenylate kinase, gene adk (GDI3383), UniProt A9H3J9, EC 2.7.4.3
  AMP + ATP = 2 ADP [RHEA:12973]
  Location: Cytoplasm
  Evidence for the pathway: by sequence model

Sub-pathway: AMP from adenine
Step 1 of 1: Adenine phosphoribosyltransferase, gene apt (GDI1344), UniProt A9HEW1, EC 2.4.2.7
  AMP + diphosphate = 5-phospho-alpha-D-ribose 1-diphosphate + adenine [RHEA:16609]
  Location: Cytoplasm
  Evidence for the pathway: by sequence model
